# L-Normetanephrine
KEGG compound C05589

## Properties
Formula: C9H13NO3
Exact mass: 183.0895
Mol weight: 183.20

## Reactions
S-Adenosyl-L-methionine + L-Noradrenaline <=> S-Adenosyl-L-homocysteine + L-Normetanephrine (R02534, EC 2.1.1.6)
L-Normetanephrine + H2O + Oxygen <=> 3-Methoxy-4-hydroxyphenylglycolaldehyde + Ammonia + Hydrogen peroxide (R04893, EC 1.4.3.4)

## Pathways
Tyrosine metabolism (map00350)
Metabolic pathways (map01100)

## Cross-references
PubChem: 7914
NIKKAJI: J342.886I
